GRM2-GRM8 complex
Homo sapiens, CORUM

Synonyms: mGluR2-mGluR8 complex; metabotropic glutamate receptor heterodimer
Functions: G protein-coupled receptor signaling pathway; glutamate receptor activity
Cell line: COS-7 cells
Purification: fluorescent resonance energy transfer
Reference: PMID 20826542

Subunits (2):
- GRM2 (glutamate metabotropic receptor 2): Metabotropic glutamate receptor 2; 1 copies
- GRM8 (glutamate metabotropic receptor 8): Metabotropic glutamate receptor 8; 1 copies
